Relations of Homo sapiens RPL7P59 in Comparative Toxicogenomics Database, through Pathway Commons

RPL7P59 is affected by butan-1-ol [PMID 29432896].